MNXR173747: 5,6,7-trihydroxyflavone-7-O-beta-D-glucupyranosiduronate glucuronosylhydrolase

Reaction: H(+) + baicalein + beta-D-glucuronate = baicalin + H2O
Mass and charge balanced.
Compounds:
- H(+) (MNXM1; mnx:PROTON), H, charge 1, SMILES [H+]
- baicalein (MNXM2501; chebi:78324), C15H9O5, charge -1, SMILES O=C1C=C(C2=CC=CC=C2)OC2=C1C(O)=C(O)C([O-])=C2
- beta-D-glucuronate (MNXM728682; chebi:85313), C6H9O7, charge -1, SMILES O=C([O-])[C@H]1O[C@@H](O)[C@H](O)[C@@H](O)[C@@H]1O
- baicalin (MNXM733020; chebi:61283), C21H17O11, charge -1, SMILES O=C1C=C(C2=CC=CC=C2)OC2=C1C(O)=C(O)C(O[C@@H]1O[C@H](C(=O)[O-])[C@@H](O)[C@H](O)[C@H]1O)=C2
- H2O (WATER; mnx:WATER), H2O, charge 0, SMILES [H]O[H]
EC numbers: 3.2.1.167 (baicalin-beta-D-glucuronidase)

The same reaction in each source database:
- ModelSEED rxn16375 (5,6,7-trihydroxyflavone-7-O-beta-D-glucupyranosiduronate glucuronosylhydrolase; R09533; baicalin-beta-D-glucuronidase; baicalinase): H2O + Baicalin = H+ + beta-D-Glucuronic acid + Baicalein
